myxovirescin A1 biosynthetic gene cluster from Myxococcus xanthus DK 1622 (MIBiG BGC0001104)

Organism: Myxococcus xanthus DK 1622 (NCBI taxon 246197)
Biosynthetic class: NRPS, Type I; PKS
Locus: CP000113.1, positions 4797714-4809194
Annotation: completeness unknown, quality questionable, entry retired (Duplicate of BGC0001025).

Compounds
- myxovirescin A1: C35H61NO8, 623.4397 Da; SMILES CCC[C@@H]1OC(=O)[C@@H](C)C[C@H](C)CCCCC(=O)CCCC(CC)\C=C\C=C(COC)\CC[C@@H](O)[C@@H](O)C[C@H](O)CNC1=O; database ids npatlas:NPA0423

Genes, in cluster order
- MXAN_3939 (ABF92581.1; 247 aa, - strand): enoyl-CoA hydratase/isomerase family protein. predicted role: biosynthetic, additional; domain order ECH
- MXAN_3940 (ABF86745.1; 262 aa, - strand): enoyl-CoA hydratase/isomerase family protein. predicted role: biosynthetic, additional; domain order ECH
- MXAN_3941 (ABF92774.1; 417 aa, - strand): polyketide synthase. predicted role: biosynthetic; domain order PKS_KS(Enediyne-KS)
- fabD (MXAN_3942, ABF91606.1; 657 aa, - strand): acyltranferase/malonyl CoA-acyl carrier protein transacylase. predicted role: biosynthetic; domain order PKS_AT - PKS_AT; EC 2.3.1.39
- MXAN_3943 (ABF86324.1; 487 aa, - strand): cytochrome P450 family protein. predicted role: biosynthetic, additional; domains p450
- lspA (MXAN_3944, ABF89615.1; 171 aa, - strand): signal peptidase II. EC 3.4.23.36
- taF (MXAN_3945, ABF92623.1; 416 aa, - strand): polyketide TA biosynthesis protein TaF. predicted role: biosynthetic, additional
- MXAN_3946 (ABF88942.1; 83 aa, - strand): putative acyl carier protein. predicted role: biosynthetic, additional; domain order PP-binding
- MXAN_3947 (ABF88380.1; 325 aa, - strand): conserved hypothetical protein
- taC (MXAN_3948, ABF90176.1; 420 aa, - strand): polyketide TA biosynthesis protein TaC. predicted role: biosynthetic, additional
- MXAN_3949 (ABF90753.1; 79 aa, - strand): acyl carrier protein. predicted role: biosynthetic, additional; domain order PP-binding
- taA (MXAN_3950, ABF91060.1; 168 aa, - strand): NusG-like protein

References: PMID 16835859

See also: BGC0001025